ELAVL1: innate immunity interactions (part 1 of 2)
Curated in InnateDB. Organism: Homo sapiens.

ACBD3 interacts with ELAVL1 (physical association; ACBD3 rna). anti bait coimmunoprecipitation, epithelial cell, cervical cancer cell line, PMID 19322201
ACSL4 interacts with ELAVL1 (physical association; ACSL4 rna). anti bait coimmunoprecipitation, epithelial cell, cervical cancer cell line, PMID 19322201
ACTB interacts with ELAVL1 (transcriptional regulation). coimmunoprecipitation, epithelial cell, cervical cancer cell line, PMID 17548472; electrophoretic mobility supershift assay, epithelial cell, cervical cancer cell line, PMID 17548472
ADAM23 interacts with ELAVL1 (physical association; ADAM23 rna). anti bait coimmunoprecipitation, epithelial cell, cervical cancer cell line, PMID 19322201
ADAMTS4 interacts with ELAVL1 (physical association; ADAMTS4 rna). anti bait coimmunoprecipitation, epithelial cell, cervical cancer cell line, PMID 19322201
ADAT1 interacts with ELAVL1 (physical association; ADAT1 rna). anti bait coimmunoprecipitation, epithelial cell, cervical cancer cell line, PMID 19322201
ADRA1D interacts with ELAVL1 (physical association; ADRA1D rna). anti bait coimmunoprecipitation, epithelial cell, cervical cancer cell line, PMID 19322201
AKAP8 interacts with ELAVL1 (physical association; AKAP8 rna). anti bait coimmunoprecipitation, epithelial cell, cervical cancer cell line, PMID 19322201
ALYREF interacts with ELAVL1 (physical association; ALYREF rna). anti bait coimmunoprecipitation, epithelial cell, cervical cancer cell line, PMID 19322201
AMFR interacts with ELAVL1 (physical association; AMFR rna). anti bait coimmunoprecipitation, epithelial cell, cervical cancer cell line, PMID 19322201
AMMECR1 interacts with ELAVL1 (physical association; AMMECR1 rna). anti bait coimmunoprecipitation, epithelial cell, cervical cancer cell line, PMID 19322201
ANKRD13A interacts with ELAVL1 (physical association; ANKRD13A rna). anti bait coimmunoprecipitation, epithelial cell, cervical cancer cell line, PMID 19322201
ANTXR1 interacts with ELAVL1 (physical association; ANTXR1 rna). anti bait coimmunoprecipitation, epithelial cell, cervical cancer cell line, PMID 19322201
ANXA7 interacts with ELAVL1 (physical association; ANXA7 rna). anti bait coimmunoprecipitation, epithelial cell, cervical cancer cell line, PMID 19322201
APIP interacts with ELAVL1 (physical association; APIP rna). anti bait coimmunoprecipitation, epithelial cell, cervical cancer cell line, PMID 19322201
APPL1 interacts with ELAVL1 (physical association; APPL1 rna). anti bait coimmunoprecipitation, epithelial cell, cervical cancer cell line, PMID 19322201
ARID1A interacts with ELAVL1 (physical association; ARID1A rna). anti bait coimmunoprecipitation, epithelial cell, cervical cancer cell line, PMID 19322201
ARID3A interacts with ELAVL1 (physical association; ARID3A rna). anti bait coimmunoprecipitation, epithelial cell, cervical cancer cell line, PMID 19322201
ARID5B interacts with ELAVL1 (physical association; ARID5B rna). anti bait coimmunoprecipitation, epithelial cell, cervical cancer cell line, PMID 19322201
ARL5A interacts with ELAVL1 (physical association; ARL5A rna). anti bait coimmunoprecipitation, epithelial cell, cervical cancer cell line, PMID 19322201
ARMC1 interacts with ELAVL1 (physical association; ARMC1 rna). anti bait coimmunoprecipitation, epithelial cell, cervical cancer cell line, PMID 19322201
ARNT interacts with ELAVL1 (physical association; ARNT rna). anti bait coimmunoprecipitation, epithelial cell, cervical cell line, PMID 19322201
ARPC1A interacts with ELAVL1 (physical association; ARPC1A rna). anti bait coimmunoprecipitation, epithelial cell, cervical cancer cell line, PMID 19322201
ARPC5 interacts with ELAVL1 (physical association; ARPC5 rna). anti bait coimmunoprecipitation, epithelial cell, cervical cancer cell line, PMID 19322201
ASB6 interacts with ELAVL1 (physical association; ASB6 rna). anti bait coimmunoprecipitation, epithelial cell, cervical cancer cell line, PMID 19322201
ATP1B1 interacts with ELAVL1 (physical association; ATP1B1 rna). anti bait coimmunoprecipitation, epithelial cell, cervical cancer cell line, PMID 19322201
ATP2C1 interacts with ELAVL1 (physical association; ATP2C1 rna). anti bait coimmunoprecipitation, epithelial cell, cervical cancer cell line, PMID 19322201
AXL interacts with ELAVL1 (physical association; AXL rna). anti bait coimmunoprecipitation, epithelial cell, cervical cancer cell line, PMID 19322201
BARD1 interacts with ELAVL1 (physical association; BARD1 rna). anti bait coimmunoprecipitation, epithelial cell, cervical cancer cell line, PMID 19322201
BLCAP interacts with ELAVL1 (physical association; BLCAP rna). anti bait coimmunoprecipitation, epithelial cell, cervical cancer cell line, PMID 19322201
BMI1 interacts with ELAVL1 (physical association). coimmunoprecipitation, epithelial cell, prostate gland, PMID 24457600; affinity chromatography technology, PMID 24457600
BRD2 interacts with ELAVL1 (physical association; BRD2 rna). anti bait coimmunoprecipitation, epithelial cell, cervical cancer cell line, PMID 19322201
BTBD3 interacts with ELAVL1 (physical association; BTBD3 rna). anti bait coimmunoprecipitation, epithelial cell, cervical cancer cell line, PMID 19322201
CALM1 interacts with ELAVL1 (physical association; CALM1 rna). anti bait coimmunoprecipitation, epithelial cell, cervical cancer cell line, PMID 19322201
CALR interacts with ELAVL1 (physical association; CALR rna). anti bait coimmunoprecipitation, epithelial cell, cervical cancer cell line, PMID 19322201
CAMSAP2 interacts with ELAVL1 (physical association; CAMSAP2 rna). anti bait coimmunoprecipitation, epithelial cell, cervical cancer cell line, PMID 19322201
CAPZA1 interacts with ELAVL1 (physical association; CAPZA1 rna). anti bait coimmunoprecipitation, epithelial cell, cervical cancer cell line, PMID 19322201
CAPZA2 interacts with ELAVL1 (physical association; CAPZA2 rna). anti bait coimmunoprecipitation, epithelial cell, cervical cancer cell line, PMID 19322201
CARD8 interacts with ELAVL1 (physical association; CARD8 rna). anti bait coimmunoprecipitation, epithelial cell, cervical cancer cell line, PMID 19322201
CASC4 interacts with ELAVL1 (physical association; CASC4 rna). anti bait coimmunoprecipitation, epithelial cell, cervical cancer cell line, PMID 19322201
CASK interacts with ELAVL1 (physical association; CASK rna). anti bait coimmunoprecipitation, epithelial cell, cervical cancer cell line, PMID 19322201
CAST interacts with ELAVL1 (physical association; CAST rna). anti bait coimmunoprecipitation, epithelial cell, cervical cancer cell line, PMID 19322201
CBR4 interacts with ELAVL1 (physical association; CBR4 rna). anti bait coimmunoprecipitation, epithelial cell, cervical cancer cell line, PMID 19322201
CBX3 interacts with ELAVL1 (physical association; CBX3 rna). anti bait coimmunoprecipitation, epithelial cell, cervical cancer cell line, PMID 19322201
CCDC19 interacts with ELAVL1 (physical association; CCDC19 rna). anti bait coimmunoprecipitation, epithelial cell, cervical cancer cell line, PMID 19322201
CCND1 interacts with ELAVL1 (physical association; CCND1 rna). coimmunoprecipitation, epithelial cell, osteosarcoma cell line, PMID 19114552; anti bait coimmunoprecipitation, epithelial cell, cervical cancer cell line, PMID 19322201
CCNT2 interacts with ELAVL1 (physical association; CCNT2 rna). anti bait coimmunoprecipitation, epithelial cell, cervical cell line, PMID 19322201
CCP110 interacts with ELAVL1 (physical association; CCP110 rna). anti bait coimmunoprecipitation, epithelial cell, cervical cancer cell line, PMID 19322201
CD79B interacts with ELAVL1 (physical association; CD79B rna). anti bait coimmunoprecipitation, epithelial cell, cervical cancer cell line, PMID 19322201
CDC42 interacts with ELAVL1 (physical association; CDC42 rna). anti bait coimmunoprecipitation, epithelial cell, cervical cancer cell line, PMID 19322201
CDC42SE1 interacts with ELAVL1 (physical association; CDC42SE1 rna). anti bait coimmunoprecipitation, epithelial cell, cervical cancer cell line, PMID 19322201
CDC42SE2 interacts with ELAVL1 (physical association; CDC42SE2 rna). anti bait coimmunoprecipitation, epithelial cell, cervical cancer cell line, PMID 19322201
CDCA7L interacts with ELAVL1 (physical association; CDCA7L rna). anti bait coimmunoprecipitation, epithelial cell, cervical cancer cell line, PMID 19322201
CDCA8 interacts with ELAVL1 (physical association; CDCA8 rna). anti bait coimmunoprecipitation, epithelial cell, cervical cancer cell line, PMID 19322201
CDH9 interacts with ELAVL1 (physical association; CDH9 rna). anti bait coimmunoprecipitation, epithelial cell, cervical cancer cell line, PMID 19322201
CDV3 interacts with ELAVL1 (physical association; CDV3 rna). anti bait coimmunoprecipitation, epithelial cell, cervical cancer cell line, PMID 19322201
CELF1 interacts with ELAVL1 (physical association; CELF1 rna). anti bait coimmunoprecipitation, epithelial cell, cervical cancer cell line, PMID 19322201
CENPH interacts with ELAVL1 (physical association; CENPH rna). anti bait coimmunoprecipitation, epithelial cell, cervical cell line, PMID 19322201
CEP164 interacts with ELAVL1 (physical association; CEP164 rna). anti bait coimmunoprecipitation, epithelial cell, cervical cancer cell line, PMID 19322201
CEPT1 interacts with ELAVL1 (physical association; CEPT1 rna). anti bait coimmunoprecipitation, epithelial cell, cervical cancer cell line, PMID 19322201
CHEK2 interacts with ELAVL1 (physical association). coimmunoprecipitation, fibroblast, lung fibroblast cell line, PMID 17317627; two hybrid, PMID 17317627; affinity chromatography technology, PMID 17317627
CHIC2 interacts with ELAVL1 (physical association; CHIC2 rna). coimmunoprecipitation, fibroblast, lung cell line, PMID 19289500
CHRM2 interacts with ELAVL1 (physical association; CHRM2 rna). anti bait coimmunoprecipitation, epithelial cell, cervical cancer cell line, PMID 19322201
CHSY1 interacts with ELAVL1 (physical association; CHSY1 rna). anti bait coimmunoprecipitation, epithelial cell, cervical cell line, PMID 19322201
CLASP1 interacts with ELAVL1 (physical association; CLASP1 rna). anti bait coimmunoprecipitation, epithelial cell, cervical cancer cell line, PMID 19322201
CLDN12 interacts with ELAVL1 (physical association; CLDN12 rna). anti bait coimmunoprecipitation, epithelial cell, cervical cancer cell line, PMID 19322201
CLINT1 interacts with ELAVL1 (physical association; CLINT1 rna). anti bait coimmunoprecipitation, epithelial cell, cervical cancer cell line, PMID 19322201
CLUAP1 interacts with ELAVL1 (physical association; CLUAP1 rna). anti bait coimmunoprecipitation, epithelial cell, cervical cancer cell line, PMID 19322201
CMPK1 interacts with ELAVL1 (physical association; CMPK1 rna). anti bait coimmunoprecipitation, epithelial cell, cervical cancer cell line, PMID 19322201
CNNM3 interacts with ELAVL1 (physical association; CNNM3 rna). anti bait coimmunoprecipitation, epithelial cell, cervical cell line, PMID 19322201
CNOT6 interacts with ELAVL1 (physical association; CNOT6 rna). anti bait coimmunoprecipitation, epithelial cell, cervical cell line, PMID 19322201
CNOT7 interacts with ELAVL1 (physical association; CNOT7 rna). anti bait coimmunoprecipitation, epithelial cell, cervical cancer cell line, PMID 19322201
CNOT8 interacts with ELAVL1 (physical association; CNOT8 rna). anti bait coimmunoprecipitation, epithelial cell, cervical cancer cell line, PMID 19322201
COL15A1 interacts with ELAVL1 (physical association; COL15A1 rna). anti bait coimmunoprecipitation, epithelial cell, cervical cancer cell line, PMID 19322201
COL1A1 interacts with ELAVL1 (physical association; COL1A1 rna). anti bait coimmunoprecipitation, epithelial cell, cervical cancer cell line, PMID 19322201
COL4A5 interacts with ELAVL1 (physical association; COL4A5 rna). anti bait coimmunoprecipitation, epithelial cell, cervical cancer cell line, PMID 19322201
COPS7B interacts with ELAVL1 (physical association; COPS7B rna). anti bait coimmunoprecipitation, epithelial cell, cervical cancer cell line, PMID 19322201
CPNE3 interacts with ELAVL1 (physical association; CPNE3 rna). anti bait coimmunoprecipitation, epithelial cell, cervical cell line, PMID 19322201
CPS1 interacts with ELAVL1 (physical association; CPS1 rna). anti bait coimmunoprecipitation, epithelial cell, cervical cancer cell line, PMID 19322201
CPSF2 interacts with ELAVL1 (physical association; CPSF2 rna). anti bait coimmunoprecipitation, epithelial cell, cervical cancer cell line, PMID 19322201
CREB3L2 interacts with ELAVL1 (physical association; CREB3L2 rna). anti bait coimmunoprecipitation, epithelial cell, cervical cancer cell line, PMID 19322201
CRIPT interacts with ELAVL1 (physical association; CRIPT rna). anti bait coimmunoprecipitation, epithelial cell, cervical cancer cell line, PMID 19322201
CRYL1 interacts with ELAVL1 (physical association; CRYL1 rna). anti bait coimmunoprecipitation, epithelial cell, cervical cancer cell line, PMID 19322201
CSNK1E interacts with ELAVL1 (physical association; CSNK1E rna). anti bait coimmunoprecipitation, epithelial cell, cervical cancer cell line, PMID 19322201
CSNK1G3 interacts with ELAVL1 (physical association; CSNK1G3 rna). anti bait coimmunoprecipitation, epithelial cell, cervical cell line, PMID 19322201
CTBS interacts with ELAVL1 (physical association; CTBS rna). anti bait coimmunoprecipitation, epithelial cell, cervical cancer cell line, PMID 19322201
CTLA4 interacts with ELAVL1 (physical association; CTLA4 rna). anti bait coimmunoprecipitation, epithelial cell, cervical cancer cell line, PMID 19322201
CYCS interacts with ELAVL1 (transcriptional regulation; CYCS rna). coimmunoprecipitation, epithelial cell, cervical cancer cell line, PMID 16581801
CYP51A1 interacts with ELAVL1 (physical association; CYP51A1 rna). anti bait coimmunoprecipitation, epithelial cell, cervical cancer cell line, PMID 19322201
Complex of 3 interactors (physical association). coimmunoprecipitation, T cell, peripheral blood mononuclear cell, PMID 17082615
Complex of 3 interactors (physical association; TIAL1 rna). coimmunoprecipitation, epithelial cell, cervical cancer cell line, PMID 16581801
Complex of 4 interactors (physical association). anti bait coimmunoprecipitation, epithelial cell, cervical cancer cell line, PMID 22912779
DAG1 interacts with ELAVL1 (physical association; DAG1 rna). anti bait coimmunoprecipitation, epithelial cell, cervical cancer cell line, PMID 19322201
DAZAP1 interacts with ELAVL1 (physical association; DAZAP1 rna). anti bait coimmunoprecipitation, epithelial cell, cervical cell line, PMID 19322201
DCTD interacts with ELAVL1 (physical association; DCTD rna). anti bait coimmunoprecipitation, epithelial cell, cervical cancer cell line, PMID 19322201
DDAH1 interacts with ELAVL1 (physical association; DDAH1 rna). anti bait coimmunoprecipitation, epithelial cell, cervical cancer cell line, PMID 19322201
DDX39B interacts with ELAVL1 (physical association; DDX39B rna). anti bait coimmunoprecipitation, epithelial cell, cervical cancer cell line, PMID 19322201
DDX3X interacts with ELAVL1 (physical association; DDX3X rna). anti bait coimmunoprecipitation, epithelial cell, cervical cancer cell line, PMID 19322201
DDX46 interacts with ELAVL1 (physical association; DDX46 rna). anti bait coimmunoprecipitation, epithelial cell, cervical cancer cell line, PMID 19322201
DENND1C interacts with ELAVL1 (physical association; DENND1C rna). anti bait coimmunoprecipitation, epithelial cell, cervical cancer cell line, PMID 19322201
DHRS3 interacts with ELAVL1 (physical association; DHRS3 rna). anti bait coimmunoprecipitation, epithelial cell, cervical cancer cell line, PMID 19322201
DHX33 interacts with ELAVL1 (physical association; DHX33 rna). anti bait coimmunoprecipitation, epithelial cell, cervical cancer cell line, PMID 19322201
DLG4 interacts with ELAVL1 (physical association; DLG4 rna). anti bait coimmunoprecipitation, epithelial cell, cervical cancer cell line, PMID 19322201
DNAJB11 interacts with ELAVL1 (physical association; DNAJB11 rna). anti bait coimmunoprecipitation, epithelial cell, cervical cancer cell line, PMID 19322201
DNAJB9 interacts with ELAVL1 (physical association; DNAJB9 rna). anti bait coimmunoprecipitation, epithelial cell, cervical cancer cell line, PMID 19322201
DNAJC15 interacts with ELAVL1 (physical association; DNAJC15 rna). anti bait coimmunoprecipitation, epithelial cell, cervical cell line, PMID 19322201
DPP8 interacts with ELAVL1 (physical association; DPP8 rna). anti bait coimmunoprecipitation, epithelial cell, cervical cancer cell line, PMID 19322201
DR1 interacts with ELAVL1 (physical association; DR1 rna). anti bait coimmunoprecipitation, epithelial cell, cervical cancer cell line, PMID 19322201
DTX3L interacts with ELAVL1 (physical association; DTX3L rna). anti bait coimmunoprecipitation, epithelial cell, cervical cancer cell line, PMID 19322201
DUSP15 interacts with ELAVL1 (physical association; DUSP15 rna). anti bait coimmunoprecipitation, epithelial cell, cervical cancer cell line, PMID 19322201
DUSP3 interacts with ELAVL1 (physical association; DUSP3 rna). anti bait coimmunoprecipitation, epithelial cell, cervical cancer cell line, PMID 19322201
DUSP5 interacts with ELAVL1 (physical association; DUSP5 rna). anti bait coimmunoprecipitation, epithelial cell, cervical cancer cell line, PMID 19322201
DUSP7 interacts with ELAVL1 (physical association; DUSP7 rna). anti bait coimmunoprecipitation, epithelial cell, cervical cancer cell line, PMID 19322201
DYRK1A interacts with ELAVL1 (physical association; DYRK1A rna). anti bait coimmunoprecipitation, epithelial cell, cervical cell line, PMID 19322201
E2F3 interacts with ELAVL1 (physical association; E2F3 rna). anti bait coimmunoprecipitation, epithelial cell, cervical cancer cell line, PMID 19322201
EBP interacts with ELAVL1 (physical association; EBP rna). anti bait coimmunoprecipitation, epithelial cell, cervical cancer cell line, PMID 19322201
EED interacts with ELAVL1 (physical association). anti bait coimmunoprecipitation, epithelial cell, prostate gland, PMID 24457600; affinity chromatography technology, PMID 24457600
EEF2K interacts with ELAVL1 (physical association; EEF2K rna). anti bait coimmunoprecipitation, epithelial cell, cervical cancer cell line, PMID 19322201
EFHD2 interacts with ELAVL1 (physical association; EFHD2 rna). anti bait coimmunoprecipitation, epithelial cell, cervical cancer cell line, PMID 19322201
EIF2S3 interacts with ELAVL1 (physical association; EIF2S3 rna). anti bait coimmunoprecipitation, epithelial cell, cervical cancer cell line, PMID 19322201
EIF4B interacts with ELAVL1 (physical association; EIF4B rna). anti bait coimmunoprecipitation, epithelial cell, cervical cancer cell line, PMID 19322201
EIF4EBP2 interacts with ELAVL1 (physical association; EIF4EBP2 rna). anti bait coimmunoprecipitation, epithelial cell, cervical cancer cell line, PMID 19322201
ELAVL1 interacts with ATF3 (physical association; ATF3 rna). coimmunoprecipitation, fibroblast, lung cell line, PMID 19289500
ELAVL1 interacts with ATF3 (transcriptional regulation; ATF3 rna). coimmunoprecipitation, hepatocyte, hepatoma cell line, PMID 16109718
ELAVL1 interacts with ATM (physical association; ATM rna). anti bait coimmunoprecipitation, epithelial cell, cervical cancer cell line, PMID 19322201
ELAVL1 interacts with ATP5B (transcriptional regulation; ATP5B rna). coimmunoprecipitation, epithelial cell, cervical cancer cell line, PMID 16890199
ELAVL1 interacts with CASP3 (physical association). coimmunoprecipitation, epithelial cell, cervical cancer cell line, PMID 15257295
ELAVL1 interacts with CCND1 (transcriptional regulation; CCND1 dna). coimmunoprecipitation, epithelial cell, cervical cancer cell line, PMID 15257295
ELAVL1 interacts with CD83 (transcriptional regulation; CD83 rna). electrophoretic mobility supershift assay, PMID 16484227
ELAVL1 interacts with CDK1 (physical association). coimmunoprecipitation, epithelial cell, cervical cancer cell line, PMID 18593881
ELAVL1 interacts with CDK9 (physical association; CDK9 rna). anti bait coimmunoprecipitation, epithelial cell, cervical cancer cell line, PMID 19322201
ELAVL1 interacts with CDKN1A (physical association; CDKN1A rna). coimmunoprecipitation, epithelial cell, osteosarcoma cell line, PMID 17158160; coimmunoprecipitation, epithelial cell, large cell lung cancer cell line, PMID 15371446
ELAVL1 interacts with CDKN1A (transcriptional regulation; CDKN1A rna). coimmunoprecipitation, epithelial cell, cervical cancer cell line, PMID 15257295
ELAVL1 interacts with CSF2 (physical association; CSF2 rna). anti bait coimmunoprecipitation, T cell, peripheral blood mononuclear cell, PMID 17082615
ELAVL1 interacts with CTNNB1 (physical association). coimmunoprecipitation, epithelial cell, colorectal adenocarcinoma cell line, PMID 17040897
ELAVL1 interacts with DUSP1 (physical association; DUSP1 rna). affinity chromatography technology, epithelial cell, cervical cancer cell line, PMID 18490444; coimmunoprecipitation, epithelial cell, cervical cancer cell line, PMID 18490444
ELAVL1 interacts with EIF4E (physical association; EIF4E rna). coimmunoprecipitation, epithelial cell, osteosarcoma cell line, PMID 19114552; affinity chromatography technology, epithelial cell, osteosarcoma cell line, PMID 19114552; coimmunoprecipitation, epithelial cell, cervical cancer cell line, PMID 15257295
ELAVL1 interacts with ERBB2 (physical association; ERBB2 rna). coimmunoprecipitation, epithelial cell, breast adenocarcinoma cell line, PMID 18644987
ELAVL1 interacts with ESR1 (transcriptional regulation; ESR1 rna). coimmunoprecipitation, epithelial cell, breast adenocarcinoma cell line, PMID 18279945
ELAVL1 interacts with G3BP1 (physical association; G3BP1 rna). anti bait coimmunoprecipitation, epithelial cell, cervical cancer cell line, PMID 19322201
ELAVL1 interacts with GATA3 (physical association). pull down, T cell, T-lymphocyte cell line, PMID 21613615
ELAVL1 interacts with GSK3B (physical association; GSK3B rna). coimmunoprecipitation, epithelial cell, cervical cancer cell line, PMID 15257295
ELAVL1 interacts with HDAC6 (physical association). coimmunoprecipitation, epithelial cell, breast adenocarcinoma cell line, PMID 18644987; affinity chromatography technology, PMID 18644987
ELAVL1 interacts with HLTF (physical association; HLTF rna). anti bait coimmunoprecipitation, epithelial cell, cervical cancer cell line, PMID 19322201
ELAVL1 interacts with HNRNPD (physical association). coimmunoprecipitation, epithelial cell, cervical cancer cell line, PMID 15257295; anti bait coimmunoprecipitation, eosinophilic myeloblast, peripheral blood, PMID 18188456
ELAVL1 interacts with HNRNPD (physical association). coimmunoprecipitation, epithelial cell, cervical cancer cell line, PMID 17620417; affinity chromatography technology, epithelial cell, cervical cancer cell line, PMID 17620417
ELAVL1 interacts with HNRNPD (transcriptional regulation). coimmunoprecipitation, epithelial cell, cervical cancer cell line, PMID 17620417; affinity chromatography technology, epithelial cell, cervical cancer cell line, PMID 17620417
ELAVL1 interacts with ID3 (physical association; ID3 rna). coimmunoprecipitation, fibroblast, lung cell line, PMID 19289500
ELAVL1 interacts with IL13 (transcriptional regulation; IL13 rna). coimmunoprecipitation, T cell, T-lymphocyte cell line, PMID 18279945; affinity chromatography technology, T cell, T-lymphocyte cell line, PMID 18279945
ELAVL1 interacts with ILF3 (physical association). coimmunoprecipitation, epithelial cell, cervical cancer cell line, PMID 17620417; affinity chromatography technology, epithelial cell, cervical cancer cell line, PMID 17620417
ELAVL1 interacts with KLF10 (physical association; KLF10 rna). coimmunoprecipitation, fibroblast, lung cell line, PMID 19289500
ELAVL1 interacts with MGEA5 (physical association; MGEA5 rna). anti bait coimmunoprecipitation, epithelial cell, cervical cancer cell line, PMID 19322201
ELAVL1 interacts with MKNK2 (physical association; MKNK2 rna). anti bait coimmunoprecipitation, epithelial cell, cervical cancer cell line, PMID 19322201
ELAVL1 interacts with NEIL2 (physical association; NEIL2 rna). anti bait coimmunoprecipitation, epithelial cell, cervical cancer cell line, PMID 19322201
ELAVL1 interacts with NOS2 (physical association; NOS2 dna). nucleic acid uv cross-linking assay, PMID 16126846
ELAVL1 interacts with PIN1 (physical association). anti bait coimmunoprecipitation, eosinophilic myeloblast, peripheral blood, PMID 18188456
ELAVL1 interacts with PPP1CB (physical association; PPP1CB rna). coimmunoprecipitation, epithelial cell, cervical cancer cell line, PMID 15257295
ELAVL1 interacts with PPP6C (physical association; PPP6C rna). anti bait coimmunoprecipitation, epithelial cell, cervical cancer cell line, PMID 19322201
ELAVL1 interacts with PSMD5 (physical association; PSMD5 rna). anti bait coimmunoprecipitation, epithelial cell, cervical cancer cell line, PMID 19322201
ELAVL1 interacts with PTGS2 (physical association; PTGS2 rna). nucleic acid uv cross-linking assay, epithelial cell, colonic adenocarcinoma cell line, PMID 11733561; coimmunoprecipitation, fibroblast, lung cell line, PMID 19289500
ELAVL1 interacts with PTGS2 (transcriptional regulation; PTGS2 rna). coimmunoprecipitation, epithelial cell, ovary adenocarcinoma cell line, PMID 18362203
ELAVL1 interacts with PTMA (physical association; PTMA rna). coimmunoprecipitation, epithelial cell, cervical cancer cell line, PMID 17620417; coimmunoprecipitation, epithelial cell, cervical cancer cell line, PMID 17317627; coimmunoprecipitation, epithelial cell, cervical cancer cell line, PMID 16581801; coimmunoprecipitation, epithelial cell, cervical cancer cell line, PMID 15257295; coimmunoprecipitation, epithelial cell, cervical cancer cell line, PMID 15861128
ELAVL1 interacts with RAB10 (physical association; RAB10 rna). coimmunoprecipitation, epithelial cell, cervical cancer cell line, PMID 15257295
ELAVL1 interacts with RGS2 (physical association; RGS2 rna). coimmunoprecipitation, fibroblast, lung cell line, PMID 19289500
ELAVL1 interacts with SIRT1 (transcriptional regulation; SIRT1 rna). coimmunoprecipitation, epithelial cell, cervical cancer cell line, PMID 17317627; affinity chromatography technology, epithelial cell, cervical cancer cell line, PMID 17317627
ELAVL1 interacts with SLC11A1 (transcriptional regulation; SLC11A1 rna). coimmunoprecipitation, myeloblast, promyelocytic leukemia cell line, PMID 16135804
ELAVL1 interacts with SORT1 (physical association; SORT1 rna). anti bait coimmunoprecipitation, epithelial cell, cervical cancer cell line, PMID 19322201
ELAVL1 interacts with TFAP2C (physical association; TFAP2C rna). anti bait coimmunoprecipitation, epithelial cell, cervical cancer cell line, PMID 19322201
ELAVL1 interacts with TGFB1 (physical association; TGFB1 rna). anti bait coimmunoprecipitation, eosinophilic myeloblast, peripheral blood, PMID 18188456
ELAVL1 interacts with THBD (transcriptional regulation; THBD rna). coimmunoprecipitation, epithelial cell of lung, lung adenocarcinoma cell line, PMID 18579691
ELAVL1 interacts with TIA1 (physical association). affinity chromatography technology, epithelial cell, cervical cancer cell line, PMID 17620417
ELAVL1 interacts with TIA1 (transcriptional regulation). coimmunoprecipitation, epithelial cell, cervical cancer cell line, PMID 17620417; affinity chromatography technology, epithelial cell, cervical cancer cell line, PMID 17620417
ELAVL1 interacts with TIAL1 (physical association; TIAL1 rna). affinity chromatography technology, epithelial cell, cervical cancer cell line, PMID 17620417
ELAVL1 interacts with TIAL1 (physical association; TIAL1 rna). coimmunoprecipitation, epithelial cell, cervical cancer cell line, PMID 17620417; affinity chromatography technology, epithelial cell, cervical cancer cell line, PMID 17620417
ELAVL1 interacts with TLR4 (transcriptional regulation; TLR4 rna). coimmunoprecipitation, smooth muscle cell, aorta smooth muscle cell line, PMID 16990552
ELAVL1 interacts with TNF (physical association; TNF rna). electrophoretic mobility supershift assay, monocyte, histiocytic lymphoma cell, PMID 16935932
ELAVL1 interacts with TSPAN31 (physical association; TSPAN31 rna). anti bait coimmunoprecipitation, epithelial cell, cervical cancer cell line, PMID 19322201
ELAVL1 interacts with XPO4 (physical association; XPO4 rna). anti bait coimmunoprecipitation, epithelial cell, cervical cancer cell line, PMID 19322201
ELAVL1 interacts with ZHX1 (physical association; ZHX1 rna). anti bait coimmunoprecipitation, epithelial cell, cervical cancer cell line, PMID 19322201
ELAVL1 physically associates with ELAVL1 (physical association; ELAVL1 as self, ELAVL1 as self). coimmunoprecipitation, epithelial cell, cervical cancer cell line, PMID 17620417; affinity chromatography technology, epithelial cell, cervical cancer cell line, PMID 17620417
ELF2 interacts with ELAVL1 (physical association; ELF2 rna). anti bait coimmunoprecipitation, epithelial cell, cervical cancer cell line, PMID 19322201
ELK1 interacts with ELAVL1 (physical association; ELK1 rna). anti bait coimmunoprecipitation, epithelial cell, cervical cancer cell line, PMID 19322201
ENAH interacts with ELAVL1 (physical association; ENAH rna). anti bait coimmunoprecipitation, epithelial cell, cervical cancer cell line, PMID 19322201
EPB41L3 interacts with ELAVL1 (physical association; EPB41L3 rna). anti bait coimmunoprecipitation, epithelial cell, cervical cancer cell line, PMID 19322201
EPHB4 interacts with ELAVL1 (physical association; EPHB4 rna). anti bait coimmunoprecipitation, epithelial cell, cervical cancer cell line, PMID 19322201
ETV5 interacts with ELAVL1 (physical association; ETV5 rna). anti bait coimmunoprecipitation, epithelial cell, cervical cancer cell line, PMID 19322201
EVI5 interacts with ELAVL1 (physical association; EVI5 rna). anti bait coimmunoprecipitation, epithelial cell, cervical cell line, PMID 19322201
EXOC8 interacts with ELAVL1 (physical association; EXOC8 rna). anti bait coimmunoprecipitation, epithelial cell, cervical cancer cell line, PMID 19322201
EXOSC6 interacts with ELAVL1 (physical association; EXOSC6 rna). anti bait coimmunoprecipitation, epithelial cell, cervical cancer cell line, PMID 19322201
EZH2 interacts with ELAVL1 (physical association). anti bait coimmunoprecipitation, epithelial cell, prostate gland, PMID 24457600; affinity chromatography technology, PMID 24457600
FAM105A interacts with ELAVL1 (physical association; FAM105A rna). anti bait coimmunoprecipitation, epithelial cell, cervical cancer cell line, PMID 19322201
FAM105B interacts with ELAVL1 (physical association; FAM105B rna). anti bait coimmunoprecipitation, epithelial cell, cervical cancer cell line, PMID 19322201
FAM46A interacts with ELAVL1 (physical association; FAM46A rna). anti bait coimmunoprecipitation, epithelial cell, cervical cancer cell line, PMID 19322201
FAM49B interacts with ELAVL1 (physical association; FAM49B rna). anti bait coimmunoprecipitation, epithelial cell, cervical cancer cell line, PMID 19322201
FANCD2 interacts with ELAVL1 (physical association; FANCD2 rna). anti bait coimmunoprecipitation, epithelial cell, cervical cancer cell line, PMID 19322201
FANCE interacts with ELAVL1 (physical association; FANCE rna). anti bait coimmunoprecipitation, epithelial cell, cervical cancer cell line, PMID 19322201
FARP1 interacts with ELAVL1 (physical association; FARP1 rna). anti bait coimmunoprecipitation, epithelial cell, cervical cancer cell line, PMID 19322201
FBXO11 interacts with ELAVL1 (physical association; FBXO11 rna). anti bait coimmunoprecipitation, epithelial cell, cervical cell line, PMID 19322201
FBXO27 interacts with ELAVL1 (physical association; FBXO27 rna). anti bait coimmunoprecipitation, epithelial cell, cervical cancer cell line, PMID 19322201
FCHSD2 interacts with ELAVL1 (physical association; FCHSD2 rna). anti bait coimmunoprecipitation, epithelial cell, cervical cancer cell line, PMID 19322201
FKBP14 interacts with ELAVL1 (physical association; FKBP14 rna). anti bait coimmunoprecipitation, epithelial cell, cervical cell line, PMID 19322201
FKBP1A interacts with ELAVL1 (physical association; FKBP1A rna). anti bait coimmunoprecipitation, epithelial cell, cervical cancer cell line, PMID 19322201
FLYWCH1 interacts with ELAVL1 (physical association; FLYWCH1 rna). anti bait coimmunoprecipitation, epithelial cell, cervical cell line, PMID 19322201
FNBP1 interacts with ELAVL1 (physical association; FNBP1 rna). anti bait coimmunoprecipitation, epithelial cell, cervical cancer cell line, PMID 19322201
FNDC3A interacts with ELAVL1 (physical association; FNDC3A rna). anti bait coimmunoprecipitation, epithelial cell, cervical cancer cell line, PMID 19322201
FNDC3B interacts with ELAVL1 (physical association; FNDC3B rna). anti bait coimmunoprecipitation, epithelial cell, cervical cell line, PMID 19322201
FOXN2 interacts with ELAVL1 (physical association; FOXN2 rna). anti bait coimmunoprecipitation, epithelial cell, cervical cancer cell line, PMID 19322201
FOXO3 interacts with ELAVL1 (physical association; FOXO3 rna). anti bait coimmunoprecipitation, epithelial cell, cervical cancer cell line, PMID 19322201
FOXP1 interacts with ELAVL1 (physical association; FOXP1 rna). anti bait coimmunoprecipitation, epithelial cell, cervical cancer cell line, PMID 19322201
FXR1 interacts with ELAVL1 (physical association; FXR1 rna). anti bait coimmunoprecipitation, epithelial cell, cervical cancer cell line, PMID 19322201
G3BP2 interacts with ELAVL1 (physical association; G3BP2 rna). anti bait coimmunoprecipitation, epithelial cell, cervical cancer cell line, PMID 19322201
GADD45B interacts with ELAVL1 (physical association; GADD45B rna). coimmunoprecipitation, fibroblast, lung cell line, PMID 19289500
GAL interacts with ELAVL1 (physical association; GAL rna). anti bait coimmunoprecipitation, epithelial cell, cervical cancer cell line, PMID 19322201
GALNT4 interacts with ELAVL1 (physical association; GALNT4 rna). anti bait coimmunoprecipitation, epithelial cell, cervical cancer cell line, PMID 19322201
GATAD2A interacts with ELAVL1 (physical association; GATAD2A rna). anti bait coimmunoprecipitation, epithelial cell, cervical cell line, PMID 19322201
GCLC interacts with ELAVL1 (physical association; GCLC rna). coimmunoprecipitation, epithelial cell, cervical cancer cell line, PMID 19322201; anti bait coimmunoprecipitation, epithelial cell, cervical cancer cell line, PMID 19322201
GDI2 interacts with ELAVL1 (physical association; GDI2 rna). anti bait coimmunoprecipitation, epithelial cell, cervical cancer cell line, PMID 19322201
GFOD1 interacts with ELAVL1 (physical association; GFOD1 rna). anti bait coimmunoprecipitation, epithelial cell, cervical cancer cell line, PMID 19322201
GLT25D1 interacts with ELAVL1 (physical association; GLT25D1 rna). anti bait coimmunoprecipitation, epithelial cell, cervical cancer cell line, PMID 19322201
GMFB interacts with ELAVL1 (physical association; GMFB rna). anti bait coimmunoprecipitation, epithelial cell, cervical cancer cell line, PMID 19322201
GNAZ interacts with ELAVL1 (physical association; GNAZ rna). anti bait coimmunoprecipitation, epithelial cell, cervical cancer cell line, PMID 19322201
GNL3L interacts with ELAVL1 (physical association; GNL3L rna). anti bait coimmunoprecipitation, epithelial cell, cervical cancer cell line, PMID 19322201
GOLGA3 interacts with ELAVL1 (physical association; GOLGA3 rna). anti bait coimmunoprecipitation, epithelial cell, cervical cancer cell line, PMID 19322201
GRPEL2 interacts with ELAVL1 (physical association; GRPEL2 rna). anti bait coimmunoprecipitation, epithelial cell, cervical cancer cell line, PMID 19322201
GSR interacts with ELAVL1 (physical association; GSR rna). anti bait coimmunoprecipitation, epithelial cell, cervical cancer cell line, PMID 19322201
HCCS interacts with ELAVL1 (physical association; HCCS rna). anti bait coimmunoprecipitation, epithelial cell, cervical cell line, PMID 19322201
HES1 interacts with ELAVL1 (physical association; HES1 rna). anti bait coimmunoprecipitation, epithelial cell, cervical cancer cell line, PMID 19322201
HIRA interacts with ELAVL1 (physical association; HIRA rna). anti bait coimmunoprecipitation, epithelial cell, cervical cancer cell line, PMID 19322201
HMG20A interacts with ELAVL1 (physical association; HMG20A rna). anti bait coimmunoprecipitation, epithelial cell, cervical cancer cell line, PMID 19322201
HMOX1 interacts with ELAVL1 (transcriptional regulation; HMOX1 rna). coimmunoprecipitation, fibroblast, lung cell line, PMID 19289500
HNRNPA0 interacts with ELAVL1 (physical association; HNRNPA0 rna). anti bait coimmunoprecipitation, epithelial cell, cervical cancer cell line, PMID 19322201
HNRNPA1 interacts with ELAVL1 (physical association; HNRNPA1 rna). anti bait coimmunoprecipitation, epithelial cell, cervical cancer cell line, PMID 19322201
HNRPDL interacts with ELAVL1 (physical association; HNRPDL rna). anti bait coimmunoprecipitation, epithelial cell, cervical cancer cell line, PMID 19322201
HOXA5 interacts with ELAVL1 (physical association; HOXA5 rna). anti bait coimmunoprecipitation, epithelial cell, cervical cancer cell line, PMID 19322201
HOXC11 interacts with ELAVL1 (physical association; HOXC11 rna). anti bait coimmunoprecipitation, epithelial cell, cervical cancer cell line, PMID 19322201
HP interacts with ELAVL1 (physical association; HP rna). anti bait coimmunoprecipitation, epithelial cell, cervical cancer cell line, PMID 19322201
ICMT interacts with ELAVL1 (physical association; ICMT rna). anti bait coimmunoprecipitation, epithelial cell, cervical cancer cell line, PMID 19322201
IDH1 interacts with ELAVL1 (physical association; IDH1 rna). anti bait coimmunoprecipitation, epithelial cell, cervical cancer cell line, PMID 19322201
IER2 interacts with ELAVL1 (physical association; IER2 rna). anti bait coimmunoprecipitation, epithelial cell, cervical cancer cell line, PMID 19322201
IFIT5 interacts with ELAVL1 (physical association; IFIT5 rna). anti bait coimmunoprecipitation, epithelial cell, cervical cell line, PMID 19322201
IL13RA1 interacts with ELAVL1 (physical association; IL13RA1 rna). anti bait coimmunoprecipitation, epithelial cell, cervical cancer cell line, PMID 19322201
IL8 interacts with ELAVL1 (physical association). coimmunoprecipitation, epithelial cell, breast carcinoma cell, PMID 15514971; anti bait coimmunoprecipitation, saliva, PMID 18650551; coimmunoprecipitation, epithelial cell, colorectal adenocarcinoma cell line, PMID 19591856
IL8 interacts with ELAVL1 (physical association; IL8 dna). coimmunoprecipitation, epithelial cell, breast carcinoma cell, PMID 15514971; anti bait coimmunoprecipitation, saliva, PMID 18650551; coimmunoprecipitation, epithelial cell, colorectal adenocarcinoma cell line, PMID 19591856
IL8 interacts with ELAVL1 (physical association; IL8 rna). coimmunoprecipitation, epithelial cell, breast carcinoma cell, PMID 15514971; anti bait coimmunoprecipitation, saliva, PMID 18650551; coimmunoprecipitation, epithelial cell, colorectal adenocarcinoma cell line, PMID 19591856
IMPA1 interacts with ELAVL1 (physical association; IMPA1 rna). anti bait coimmunoprecipitation, epithelial cell, cervical cancer cell line, PMID 19322201
INSIG1 interacts with ELAVL1 (physical association; INSIG1 rna). anti bait coimmunoprecipitation, epithelial cell, cervical cancer cell line, PMID 19322201
IRS2 interacts with ELAVL1 (physical association; IRS2 rna). anti bait coimmunoprecipitation, epithelial cell, cervical cancer cell line, PMID 19322201
IRX1 interacts with ELAVL1 (physical association; IRX1 rna). anti bait coimmunoprecipitation, epithelial cell, cervical cancer cell line, PMID 19322201
ISG15 interacts with ELAVL1 (physical association). affinity chromatography technology, PMID 16009940; unspecified method, epithelial cell, cervical cancer cell line, PMID 16009940
ISOC1 interacts with ELAVL1 (physical association; ISOC1 rna). anti bait coimmunoprecipitation, epithelial cell, cervical cancer cell line, PMID 19322201
ITCH interacts with ELAVL1 (physical association; ITCH rna). anti bait coimmunoprecipitation, epithelial cell, cervical cancer cell line, PMID 19322201
ITPKB interacts with ELAVL1 (physical association; ITPKB rna). anti bait coimmunoprecipitation, epithelial cell, cervical cancer cell line, PMID 19322201
JARID2 interacts with ELAVL1 (physical association; JARID2 rna). anti bait coimmunoprecipitation, epithelial cell, cervical cancer cell line, PMID 19322201
JPH1 interacts with ELAVL1 (physical association; JPH1 rna). anti bait coimmunoprecipitation, epithelial cell, cervical cancer cell line, PMID 19322201
KATNAL1 interacts with ELAVL1 (physical association; KATNAL1 rna). anti bait coimmunoprecipitation, epithelial cell, cervical cell line, PMID 19322201
KCTD9 interacts with ELAVL1 (physical association; KCTD9 rna). anti bait coimmunoprecipitation, epithelial cell, cervical cancer cell line, PMID 19322201
KDELR2 interacts with ELAVL1 (physical association; KDELR2 rna). anti bait coimmunoprecipitation, epithelial cell, cervical cell line, PMID 19322201
KDM2A interacts with ELAVL1 (physical association; KDM2A rna). anti bait coimmunoprecipitation, epithelial cell, cervical cancer cell line, PMID 19322201
KDM5B interacts with ELAVL1 (physical association; KDM5B rna). anti bait coimmunoprecipitation, epithelial cell, cervical cancer cell line, PMID 19322201
KHSRP interacts with ELAVL1 (transcriptional regulation; KHSRP rna). coimmunoprecipitation, epithelial cell, cervical cancer cell line, PMID 17620417; affinity chromatography technology, epithelial cell, cervical cancer cell line, PMID 17620417
KIAA0430 interacts with ELAVL1 (physical association; KIAA0430 rna). anti bait coimmunoprecipitation, epithelial cell, cervical cancer cell line, PMID 19322201